Caption: Glucose-derived amphibolic metabolites and biosynthetic pathway enrichment. Metabolic network map highlighting potential modes of glucose utilization and branchpoint intermediates (bolded) which could influence the balance between catabolism and anabolism within a cell. Asp = aspartate, UMP = uridine monophosphate, UDP = uridine diphosphate, Glc = glucose, G1P = glucose-1-phosphate, G6P = glucose-6-phosphate, 6PG = 6-phosphogluconate, Ru5P = ribulose-5-phosphate, R5P = ribose-5-phosphate, PRPP = phosphoribosyl pyrophosphate, AICAR = 5-aminoimidazole-4-carboxamide ribonucleotide, IMP = inosine monophosphate, GMP = guanosine monophosphate, AMP = adenosine monophosphate, F6P = fructose-6-phosphate, FBP = fructose-1,6-bisphosphate, PFK = phosphofructokinase, X5P = xylulose-5-phosphate, GAP = glyceraldehyde-3-phosphate, S7P = seduheptulose-7-phosphate, E4P = erythrose-4-phosphate, DHAP = dihydroxyacetone phosphate, 3PG = 3-phosphoglycerate, TCA = tricarboxylic acid cycle.
Paper: In vivo deep network tracing reveals phosphofructokinase-mediated coordination of biosynthetic pathway activity in the myocardium. Kyle L. Fulghum, et al. J Mol Cell Cardiol. ;162:32-42. PMC8766935, F1
Pathway figure: In vivo deep network tracing reveals phosphofructokinase-mediated coordination of biosynthetic pathway activity in the myocardium
